Text mining of the figure suggests these Homo sapiens genes: ACE2, TMPRSS2, FURIN

Caption: Mechanism of viral attachment and viral entry. Potential drug targets in viral infection pathway.
Paper: Chitosan derivatives: A suggestive evaluation for novel inhibitor discovery against wild type and variants of SARS-CoV-2 virus. Chandrima Modak, et al. Int J Biol Macromol. 2021 Sep 30;187:492-512. PMC8313795, F1
Pathway figure: Chitosan derivatives: A suggestive evaluation for novel inhibitor discovery against wild type and variants of SARS-CoV-2 virus
